Tafazzin (MGI:MGI:109626)
GO-CAM causal activity model. Organism: Mus musculus.

Annotated activities:
- Tafazzin acts causally upstream of or within phosphatidylglycerol metabolic process [sequence orthology: GO_REF:0000008]
Other statements:
- Tafazzin (located in mitochondrion) [sequence orthology: GO_REF:0000008]